Organism: Homo sapiens
Source: CORUM
Cell line: Jurkat cells
Purification: coimmunoprecipitation; chromatography technology
Reference: PMID 11278427

Subunits (2):
- PDCD6 (programmed cell death 6): Programmed cell death protein 6
- PEF1 (penta-EF-hand domain containing 1): Peflin

Complex: PEF1-ALG2 complex
Peflin dissociated from ALG-2 in the presence of Ca(2+). Peflin and ALG-2 co-localized in the cytoplasm, but ALG-2 was also detected in the nuclei as revealed by immunofluorescent staining and subcellular fractionation. Peflin was recovered in the cytosolic fraction in the absence of Ca(2+) but in the membrane/cytoskeletal fraction in the presence of Ca(2+). These results suggest that peflin has features common to those of other PEF proteins (dimerization and translocation to membranes) and may modulate the function of ALG-2 in Ca(2+) signaling. Peflin, a Ca(2+)-binding protein, belongs to the penta-EF-hand (PEF) protein family, which includes the calpain small subunit, sorcin, grancalcin, and ALG-2 (apoptosis-linked gene 2).
Synonyms: PEF1-PDCD6 complex
Functions: cytoplasm; response to calcium ion
